A lipid-related gene of Arabidopsis thaliana (LIPID MAPS Proteome Database).

Together, these records describe AT5G27800, class II aminoacyl-tRNA and biotin synthetases superfamily protein (Arabidopsis thaliana).